Organism: Homo sapiens

Regulation collected from pathway and interaction resources:
- [this gene product] ([this gene product]) activates [this gene product] [HINT, PhosphoSite, SIGNOR, dbPTM, iPTMnet; PMID 17657516, 18082144, 20124694, 27135311, 34086472, 17046825, 19604147, 19690332]
- ATM (Serine-protein kinase ATM) acts on [this gene product] [SPIKE; PMID 17525332]
- CASP3 (Caspase-3) acts on [this gene product] [HPRD, HPRD-phos; PMID 12107159]
- PRKACA (cAMP-dependent protein kinase catalytic subunit alpha) activates [this gene product] [CA1, Cui2007, HPRD, Kinexus, PhosphoSite, SIGNOR, Wang, iPTMnet, phosphoELM; PMID 10644707]
- STK3 (Serine/threonine-protein kinase 3) acts on [this gene product] [Kinexus; PMID 17046825]
- STK38L (Serine/threonine-protein kinase 38-like) acts on [this gene product] [HPRD, PhosphoPoint; PMID 16314523]
- Signalling regulators without a cited paper, each acts on [this gene product]: PRKX, PRKY [HPRD, PhosphoSite, phosphoELM]
- AR (Androgen receptor) regulates transcription of [this gene product] [HTRIdb; PMID 20610535]
- FOXP3 (Forkhead box protein P3) regulates transcription of [this gene product] [HTRIdb; PMID 20554955]
- Phosphorylation at Thr18 by PRKACA [HPRD, KEA, PhosphoSite, SIGNOR, phosphoELM; PMID 10644707]; PRKX [HPRD, PhosphoSite, phosphoELM]; PRKY [HPRD, PhosphoSite, phosphoELM]
- Phosphorylation at Thr190 by [this gene product] [HPRD, PhosphoSite, RLIMS-P, SIGNOR; PMID 17046825, 21985334, 22229648]; STK3 [KEA; PMID 17046825]
- Cleavage at Asp336 by CASP3 [HPRD; PMID 12107159]
- Binding partners, no direction known: CAB39 [HINT, HuRI; PMID 24746913]; CTTNBP2NL [HINT, IntAct; PMID 18782753, 32707033]; MOB4 [HINT, IntAct, SPIKE; PMID 17353931, 18782753, 32707033, 17145710]; PPP2CB [HINT, IntAct, SPIKE; PMID 17353931, 26496610, 32707033, 17145710]; PPP2R1A [HINT, IntAct, SPIKE; PMID 17353931, 18782753, 32707033, 17145710]; SLMAP [HINT, IntAct, SPIKE; PMID 17353931, 18782753, 24366813, 32707033, 35271311]; STK25 [HINT, IntAct, SPIKE; PMID 17353931, 18782753, 32707033, 33961781, 35271311, 17145710]; STRIP1 [HINT, IntAct, SPIKE; PMID 18782753, 25531779, 32707033, 35271311, 17353931]; STRN [HINT, IntAct, SPIKE; PMID 17353931, 18782753, 26496610, 32707033, 33961781, 35271311, 17145710]; STRN3 [HINT, IntAct, SPIKE; PMID 17353931, 18782753, 24366813, 26496610, 32707033, 33961781, 35271311, 17145710]; STRN4 [HINT, IntAct, SPIKE; PMID 17353931, 18782753, 32707033, 35271311]

Intercellular roles and location: intracellular, receptor

Target: STK24
Identifier: Q9Y6E0
Protein name: Serine/threonine-protein kinase 24